Automatic matches of the figure's words to Homo sapiens gene names (unchecked): CXCR4, CXCL12, MTOR, MSC

Caption: Targeting CXCR4. (A) Overview of CXCL12/CXCR4 signal transduction pathways. CXCR4 is a seven-transmembrane spanning G-protein coupled receptor. Upon binding CXCL12, CXCR4 G-protein-mediated signaling leads to (a) activation of JAK/STAT signaling promoting stemness and survival, (b) activation of the phosphatidylinositol-3-kinase (PI3K)-Akt-mTOR pathway promoting cell survival and proliferation, (c) activation of Ras/Raf and mitogen-activated protein kinase (MAPK) signaling leading to phosphorylation of extracellular signal-regulated kinase (ERK) 1/2 which promotes survival and proliferation, (d) activation of phospholipase C (PLC) leading to diacylglycerol (DAG) and inositol triphosphate (IP3) production which induces Ca2+ efflux and protein kinase C (PKC) activation resulting in chemotaxis and migration, and (e) inhibition of adenylyl cyclase (AC), which reduces cAMP production and protein kinase A activation leading to reduced cell proliferation and chemotaxis. CXCL12 also induces CXCR4 desensitization via uncoupling the receptor from G-proteins by GRK-dependent phosphorylation and subsequent β-arrestin-dependent endocytosis and lysosomal degradation. (B) Inhibitors of the CXCR4/CXCL12 axis. Drugs targeting CXCR4 can be divided into three general categories: (1) small molecules; (2) peptide-like molecules; and (3) antibodies. NOX-A12 disrupts the CXCR4/CXCL12 axis by binding and neutralizing CXCL12. (C) Schematic of CXCR4 inhibitor-mediated chemosensitization in leukemia. Osteoblasts, mesenchymal stem/stromal cells (MSC) and CXCL12-abundant reticular (CAR) cells in the bone marrow niche constitutively express CXCR12 leading to the recruitment and adhesion of CXCR4-expressing leukemia cells. These interactions provide a protective environment to the malignant cells in the presence of chemotherapeutic agents. Disruption of CXCR4-mediated adhesion of leukemia cells to the chemoprotective cells in the bone marrow niche via administration of CXCR4 inhibitors promotes mobilization and chemosensitization of leukemia cells. (D) Alternative approaches to target CXCR4-expressing cells. Antibodies to CXCR4 have been linked to cytotoxic drugs (antibody-drug conjugates; ADC) which induce cell death via DNA damage and/or microtubule disruption upon internalization. Several small molecule inhibitors and peptide-based antagonists of CXCR4 have been radiolabeled for positron emission tomography (PET) imaging or endoradiotherapy. Nanomaterials are small particles that serve as carriers for small-molecule drugs, proteins, and nucleic acids. Several nanomaterials targeting CXCR4 with the small molecule inhibitors, antibodies, or peptide-based antagonists discussed above have been developed.
Paper: Targeting CXCR4 in AML and ALL. Daniel Cancilla, et al. Front Oncol. 2020;10:1672. PMC7499473, F1
Pathway figure: Targeting CXCR4
